Organism: Homo sapiens
Category: Metabolite Pathway / Drug Action

Summary
Kanamycin is an aminoglycoside antibiotic that can used for inhibiting protein synthesis of bacteria, which can be used for treating bacterial infections and tuberculosis. Kanamycin can bind to bacterial 30S ribosomal subunit protein and four nucleotides of 16S rRNA irreversibly to inhibit the formation of mRNA. Binding of kanamycin can interfere the vicinity of nucleotide 1400 in 16S rRNA that can interact with wobble base of the anticodon of tRNA, which lead to misreading of mRNA and wrong insertion of amino acids. The result is the nonfunctional or toxic peptides that is generated from the ribosome. Aminoglycosides can be used for treating bacterial infections from aerobic, Gram-negative bacteria and also Gram-postive bacteria. However, aminoglycosides may cause more damage to the host than other antibiotics for Gram-positive bacterial infection. Aminoglycosides are mostly ineffective against anaerobic bacteria, fungi and viruses.

Steps
1. Adenosine triphosphate => Adenosine monophosphate + Pyrophosphate

Regulation
Inhibition (-): Bacterial Ribosome (rplS) [Cytoplasm]; Kanamycin [Cytoplasm]; Kanamycin inhibits Bacterial Ribosome

Linked pathways
Kanamycin inhibits Bacterial Ribosome

Proteins
Bacterial Ribosome (rplS, P0A7K6)

Metabolites
Adenosine monophosphate; Adenosine triphosphate; Kanamycin; Pyrophosphate

Pathway: Kanamycin Action Pathway (SMP0000255, PW000353)